Pathway figure: Genome-wide assessment of genetic diversity and selective signatures in sunflower (Helianthus annuus L.) using a 10 K SNP array
Paper: Genome-wide assessment of genetic diversity and selective signatures in sunflower (Helianthus annuus L.) using a 10 K SNP array. Reza Darvishzadeh, et al. Sci Rep. 2026;16(NA). PMC13005030, F8

Caption: KEGG pathway of pyruvate metabolism
